MNXR205519: reaction in the MetaNetX namespace

Reaction: 10 NADH (MNXM10) + 6 FADH2 (MNXM1105762) + No description (MNXM1581076) = 6 FAD (MNXM1364149) + all-cis-10,13,16,19-docosatetraenoyl-CoA (MNXM1560355) + 10 CoA (MNXM727276) + 10 NAD(+) (MNXM8) + 10 H2O (WATER)
Not balanced or not checked.

The same reaction in each source database:
- VMH HMR_3433: 10 Water + 10 Nicotinamide adenine dinucleotide + 10 Coenzyme A + 6 Flavin adenine dinucleotide oxidized + all-cis-10,13,16,19-docosatetraenoyl-CoA => 10 h + 10 Nicotinamide adenine dinucleotide - reduced + 1accoa + 6 Flavin adenine dinucleotide reduced
